Hydrogen sulfide biosynthesis in Pseudomonas aeruginosa

Class: Sulfur metabolism

Sub-pathway: sulfite from sulfate
Step 2 of 3: Probable adenylyl-sulfate kinase, UniProt P29811, EC 2.7.1.25
  adenosine 5'-phosphosulfate + ATP = 3'-phosphoadenylyl sulfate + ADP + H(+) [RHEA:24152]
